3-Aminopropanal
KEGG compound C05665
Also called: beta-Aminopropion aldehyde

Properties
* Formula: C3H7NO
* Exact mass: 73.0528
* Mol weight: 73.09

Reactions
* 3-Aminopropanal + NAD+ + H2O <=> beta-Alanine + NADH + H+ (R00904, EC 1.2.1.19, 1.2.1.3)
* 1,3-Diaminopropane + Oxygen + H2O <=> 3-Aminopropanal + Ammonia + Hydrogen peroxide (R03139, EC 1.4.3.21, 1.4.3.22)
* Spermine + Oxygen + H2O <=> Spermidine + 3-Aminopropanal + Hydrogen peroxide (R09076, EC 1.5.3.16, 1.5.3.17)
* Spermidine + Oxygen + H2O <=> Putrescine + 3-Aminopropanal + Hydrogen peroxide (R09077, EC 1.5.3.17)

Pathways
* beta-Alanine metabolism (map00410)
* Pantothenate and CoA biosynthesis (map00770)
* Metabolic pathways (map01100)
* Biosynthesis of cofactors (map01240)

Modules
* Pantothenate biosynthesis, 2-oxoisovalerate/spermine => pantothenate (M00913)

Cross-references
* PubChem: 7975
* ChEBI: 18090 27608
* NIKKAJI: J676.182H
